OptFlux repository model iCce806: Carbon Fixation
Organism: an organism that the file does not name
5 reactions and 7 genes.

1. Sedoheptulose 1 7 bisphosphate D glyceraldehyde 3 phosphate lyase (r_FBA3), EC 4.1.2.13
   Sedoheptulose 1 7 bisphosphate <=> D Erythrose 4 phosphate + Glyceraldehyde 3 phosphate  (cytosol)
   Genes: (cce_1357) or (cce_4254)

2. Phosphoribulokinase (r_PRKIN), EC 2.7.1.19
   ATP + D Ribulose 5 phosphate => ADP + H+ + D Ribulose 1 5 bisphosphate  (cytosol)
   Genes: cce_0995

3. ribulose 1 5 bisphosphate carboxylase (r_RBC), EC 4.1.1.39
   CO2 + H2O + D Ribulose 1 5 bisphosphate => 2 3 Phospho D glycerate + 2 H+  (cytosol)
   Genes: cce_3166 and cce_3164

4. ribulose 1 5 bisphosphate oxygenase (r_RBO), EC 4.1.1.39
   O2 + D Ribulose 1 5 bisphosphate => 2 Phosphoglycolate + 3 Phospho D glycerate + 2 H+  (cytosol)
   Genes: cce_3166 and cce_3164

5. sedoheptulose_bisphosphatase (r_SBP), EC 3.1.3.37
   H2O + Sedoheptulose 1 7 bisphosphate => Phosphate + Sedoheptulose 7 phosphate  (cytosol)
   Genes: (cce_3974) or (cce_4758)

Genes: cce_1357, cce_4254, cce_0995, cce_3166, cce_3164, cce_3974, cce_4758